Reaction: G13057 + H2O <=> N-Acetyl-D-glucosamine + G13058
KEGG reaction R09323

[Equation]
G13057 + H2O <=> N-Acetyl-D-glucosamine + G13058

[Compounds]
* H2O (C00001, H2O)
* N-Acetyl-D-glucosamine (C00140, C8H15NO6)

[Pathways]
* Various types of N-glycan biosynthesis (map00513)
* Metabolic pathways (map01100)

[Enzymes]
* beta-N-acetylhexosaminidase (EC 3.2.1.52)

[Orthologs]
* hexosaminidase (HEX, K14459): human HEXD

[Comment]
* HEX-2

[References]
* Butschi A et al. Caenorhabditis elegans N-glycan core beta-galactoside confers sensitivity towards nematotoxic fungal galectin CGL2. PLoS Pathog 6:e1000717 (2010) PMID:20062796
